Reaction class: C1y-C8y:*-*:C2x+C2x+N1a-C8x+C8x+N1a; C1z-C8y:C6a-*:C1b+C2x+C2x-C1b+C8x+C8x
KEGG reaction class RC03552 (atom-type changes at the reaction centre, the different atoms and the matched atoms)

Substrate-product pairs:
* 3-(4-Aminophenyl)pyruvate / 4-Amino-4-deoxyprephenate

Reactions:
* 4-Amino-4-deoxyprephenate + NAD+ <=> 3-(4-Aminophenyl)pyruvate + NADH + CO2 + H+ (R12523)
